MNXR111622: R08041

Reaction: 2,4,6-trihydroxytoluene (MNXM6677) = 4-methylphenol (MNXM828)
Not balanced or not checked.
Compounds:
- 2,4,6-trihydroxytoluene (MNXM6677; chebi:19336), C7H8O3, charge 0, SMILES CC1=C(O)C=C(O)C=C1O
- 4-methylphenol (MNXM828; chebi:17847), C7H8O, charge 0, SMILES CC1=CC=C(O)C=C1

The same reaction in each source database:
- KEGG R08041: 2,4,6-Trihydroxytoluene <=> 4-Cresol
- ModelSEED rxn07831 (R08041): 2-Methylphloroglucinol = p-Cresol
